# C5AR1-C5AR2 complex

Organism: Homo sapiens
Source: CORUM
Cell line: HEK293 cells
Purification: bioluminescence resonance energy transfer
Reference: PMID 24060963

Receptors for C5a have an important role in innate immunity and inflammation where their expression and activation is tightly regulated. There are two known receptors for C5a: the C5a receptor (C5aR) and the C5a receptor like-2 (C5L2) receptor. BRET experiments indicated the presence of constitutive C5aR-C5L2 heteromers, where C5a, but not C5a-des Arg, was able to induce further heteromer formation. The data obtained suggest that C5aR-C5L2 can form heteromers in a process enhanced by C5a, but not by C5a-des Arg. There was also a significant difference in the levels of the anti-inflammatory cytokine IL-10 detected in HMDM following exposure to C5a compared with that seen for C5a-des Arg but no differences in the pro-inflammatory cytokines TNFalpha and IL-6 (PMID: 24060963).

Subunits (2):
- C5AR1 (complement C5a receptor 1): C5a anaphylatoxin chemotactic receptor 1
- C5AR2 (complement C5a receptor 2): C5a anaphylatoxin chemotactic receptor 2

Functions: inflammatory response; G protein-coupled receptor signaling pathway; complement component C5a signaling pathway; innate immune response
Drugs: The C5aR antagonist PMX53 inhibits C5aR-C5L2 heteromer formation (PMID: 24060963).
